Reaction: ATP + Glycine <-> Diphosphate + Glycyl-AMP (SABIO-RK)

Agrobacterium tumefaciens: Amino acid--[acyl-carrier-protein] ligase (EC 6.2.1.n2), Atu2573 (Q7CWR3). Source: Homologs of aminoacyl-tRNA synthetases acylate carrier proteins and provide a link between ribosomal and nonribosomal peptide synthesis (PMID 20663952).
  Glycine + ATP => Diphosphate + Glycyl-AMP; recombinant; pH 7.5, 30 °C; concentration(Diphosphate) 0.001 M, kcat/Km(Glycine) 373 ± 14 M^-1 s^-1, kcat 2.1 ± 0.1 s^-1, concentration(ATP) 0.004 M, Km(Glycine) 0.0057 ± 0.0002 M
Bradyrhizobium diazoefficiens: Amino acid--[acyl-carrier-protein] ligase (EC 6.2.1.n2), bll6282 (Q89GR3). Source: Homologs of aminoacyl-tRNA synthetases acylate carrier proteins and provide a link between ribosomal and nonribosomal peptide synthesis (PMID 20663952).
  ATP + Glycine => Diphosphate + Glycyl-AMP; recombinant; pH 7.5, 30 °C; Km(Glycine) 0.00058 ± 3e-05 M, kcat/Km(Glycine) 1731 ± 73 M^-1 s^-1, kcat 1.01 ± 0.08 s^-1, concentration(ATP) 0.004 M, concentration(Diphosphate) 0.001 M
Bradyrhizobium diazoefficiens: Amino acid--[acyl-carrier-protein] ligase (EC 6.2.1.n2), bll0957 (Q89VT8). Source: Homologs of aminoacyl-tRNA synthetases acylate carrier proteins and provide a link between ribosomal and nonribosomal peptide synthesis (PMID 20663952).
  ATP + Glycine => Glycyl-AMP + Diphosphate; recombinant; pH 7.5, 30 °C; Km(Glycine) 0.00093 ± 9e-05 M, kcat/Km(Glycine) 1680 ± 220 M^-1 s^-1, concentration(Diphosphate) 0.001 M, kcat 1.5 ± 0.1 s^-1, concentration(ATP) 0.004 M